Reaction: 4 NADH + 4 ALDH <-> Enzyme-ligand complex (SABIO-RK)
MetaNetX Reaction: MNXR172869